Pathway figure: M6A on the JAK/STAT signaling pathway
Paper: N6-methyladenosine modifications: interactions with novel RNA-binding proteins and roles in signal transduction. Jiaxin Chen, et al. RNA Biol. 2019;16(8):991-1000. PMC6602412, F3
Possible Homo sapiens genes, matched automatically to the figure's text: JAK1, JAK2, JAK3, STAT1, STAT3

Caption: Effects of m6A on the JAK/STAT signaling pathway.
